UMP biosynthesis via salvage pathway in Burkholderia pseudomallei (strain K96243)

Class: Pyrimidine metabolism

Sub-pathway: UMP from uracil
Step 1 of 1: Uracil phosphoribosyltransferase, gene upp (BPSL1166), UniProt Q63VS8, EC 2.4.2.9
  UMP + diphosphate = 5-phospho-alpha-D-ribose 1-diphosphate + uracil [RHEA:13017]
  Cofactors: Mg(2+)
  Regulation: Allosterically activated by GTP.
  Evidence for the pathway: by sequence model
